rac-5,6-Epoxy-retinoyl-beta-D-glucuronide (Homo sapiens): relations recorded in Recon X
Pathway Commons derived these pairs by rule from the database's reactions. Any PMIDs belong to those reactions, and may not test the pair.

rac-5,6-Epoxy-retinoyl-beta-D-glucuronide is produced from UDP-alpha-D-glucuronate(3-) [PMID 10702251].